Organism: Homo sapiens
Source: DisGeNet, disease

Members (2):
1. GFER, LTF

Category: Toxic effect of carbon tetrachloride